Oxidative Phosphorylation 1648493440 (PW126793)

Organism: Saccharomyces cerevisiae
Category: Metabolic

Description
The process of oxidative phosphorylation involves multiple interactions of ubiquinone with succinic acid, resulting in a fumaric acid and ubiquinol. Ubiquinone interacts with succinic acid through a succinate:quinone oxidoreductase resulting in a fumaric acid an ubiquinol. This enzyme has various cofactors, ferroheme b, 2FE-2S, FAD, and 3Fe-4S iron-sulfur cluster. Then 2 ubiquinol interact with oxygen and 4 hydrogen ion through a cytochrome bd-I terminal oxidase resulting in a 4 hydrogen ion transferred into the periplasmic space, 2 water returned into the cytoplasm and 2 ubiquinone, which stay in the inner membrane. The ubiquinone interacts with succinic acid through a succinate:quinone oxidoreductase resulting in a fumaric acid an ubiquinol. Then 2 ubiquinol interacts with oxygen and 4 hydrogen ion through a cytochrome bd-II terminal oxidase resulting in a 4 hydrogen ion transferred into the periplasmic space, 2 water returned into the cytoplasm and 2 ubiquinone, which stay in the inner membrane. The ubiquinone interacts with succinic acid through a succinate:quinone oxidoreductase resulting in a fumaric acid an ubiquinol. The 2 ubiquinol interact with oxygen and 8 hydrogen ion through a cytochrome bo terminal oxidase resulting in a 8 hydrogen ion transferred into the periplasmic space, 2 water returned into the cytoplasm and 2 ubiquinone, which stays in the inner membrane. The ubiquinone then interacts with 5 hydrogen ion through a NADH dependent ubiquinone oxidoreductase I resulting in NAD, hydrogen ion released into the periplasmic space and an ubiquinol. The ubiquinol is then processed reacting with oxygen, and 4 hydrogen through a ion cytochrome bd-I terminal oxidase resulting in 4 hydrogen ions released into the periplasmic space, 2 water molecules into the cytoplasm and 2 ubiquinones. The ubiquinone then interacts with 5 hydrogen ion through a NADH dependent ubiquinone oxidoreductase I resulting in NAD, hydrogen ion released into the periplasmic space and an ubiquinol. The 2 ubiquinol interact with oxygen and 8 hydrogen ion through a cytochrome bo terminal oxidase resulting in a 8 hydrogen ion transferred into the periplasmic space, 2 water returned into the cytoplasm and 2 ubiquinone, which stays in the inner membrane.

Compounds and other labels in the diagram
2Fe-2S; 3Fe-4S iron-sulfur cluster; 4Fe-4S; Copper; FAD; ferroheme b; Fumaric acid; Heme D; Heme O; Hydrogen Ion; NAD; NADH; Oxygen; Succinic acid; Ubiquinol-1; Ubiquinone-1; Water